# CREBRF
Organism: Homo sapiens
Identifier: Q8IUR6
Protein name: CREB3 regulatory factor

Regulation collected from pathway and interaction resources:
hsa-miR-155* targets the mRNA of CREBRF [miRTarBase; PMID 27163161]
Binding partners, no direction known: NAA10 [HuRI, IntAct; PMID 32296183]

Intercellular roles and location: intracellular